Relations between molecules in a Homo sapiens pathway from INOH.
Pathway Commons derived these pairs by rule from the database's reactions. Any PMIDs belong to those reactions, and may not test the pair. Where INOH names a whole class, such as kinases, every member is listed, tested or not.

MAP2K4 changes the state of MAPK10 [PMID 8878481, 9162092, 9362518, 10318845, 10748139, 11062067 and 69 more]; MAPK8 [PMID 7600581, 7600582, 7652575, 7839144, 7992057, 8137421 and 302 more]; MAPK9 [PMID 7600581, 7600582, 7992057, 8878481, 9162092, 9305638 and 123 more].
MAP2K7 changes the state of MAPK8 [PMID 7839144, 8137421, 8878481, 9162092, 9312068, 9362518 and 250 more].
MAPK10 changes the state of JUN [PMID 7600582, 7992057, 9184210, 9305638, 9315636, 9407028 and 28 more].
MAPK8 changes the state of JUN [PMID 1496019, 1922387, 7600582, 7652575, 7737130, 7744008 and 198 more].
MAPK9 changes the state of JUN [PMID 1496019, 1922387, 7486667, 7600582, 7737130, 7744008 and 178 more].
MAP2K4 controls phosphorylation of MAPK10 [PMID 8878481, 9162092, 9362518, 10318845, 10748139, 11062067 and 68 more]; MAPK8 [PMID 7600581, 7600582, 7652575, 7839144, 7992057, 8137421 and 301 more]; MAPK9 [PMID 7600581, 7600582, 7992057, 8878481, 9162092, 9305638 and 122 more].
MAP2K7 controls phosphorylation of MAPK10 [PMID 8878481, 9162092, 9362518, 10318845, 10748139, 11062067 and 53 more]; MAPK8 [PMID 7839144, 8137421, 8878481, 9162092, 9312068, 9362518 and 249 more]; MAPK9 [PMID 8878481, 9162092, 9362518, 10318845, 10748139, 11062067 and 94 more].
MAPK10 controls phosphorylation of ITCH [PMID 16469705, 16537970]; JUN [PMID 7600582, 7992057, 9184210, 9305638, 9315636, 9407028 and 28 more].
MAPK8 controls phosphorylation of ITCH [PMID 16469705, 16537970]; JUN [PMID 1496019, 1922387, 7600582, 7652575, 7737130, 7744008 and 188 more].
MAPK9 controls phosphorylation of ITCH [PMID 16469705, 16537970]; JUN [PMID 1496019, 1922387, 7486667, 7600582, 7737130, 7744008 and 178 more].

Genes (7): ITCH, JUN, MAP2K4, MAP2K7, MAPK10, MAPK8, MAPK9

Pathway: JNK cascade ( TNFR1 signaling pathway )